myo1ca (ZFIN:ZDB-GENE-070705-190)
GO-CAM causal activity model. Organism: Danio rerio.

Annotated activities:
- myo1ca acts causally upstream of or within glomerulus development [mutant phenotype: PMID 23715127]